BCR-ABL fusion kinase to Jak-STAT signaling pathway
KEGG network element N00055, Homo sapiens
Type: Variant

[Definition]
BCR-ABL -> STAT5 => BCL2L1

[Steps]
1) BCR-ABL (ABL1*) activates STAT5 (STAT5A, STAT5B).
2) STAT5 induces expression of BCL2L1.

[Variants]
  25v1 (BCR-ABL)  BCR-ABL1 fusion
  25v2 (BCR-ABL)  First generation TKI-resistant ABL1 mutation

[Genes]
  ABL1; ABL proto-oncogene 1, non-receptor tyrosine kinase (GeneID 25)
  STAT5A; signal transducer and activator of transcription 5A (GeneID 6776)
  STAT5B; signal transducer and activator of transcription 5B (GeneID 6777)
  BCL2L1; BCL2 like 1 (GeneID 598)

[Network maps]
  Chronic myeloid leukemia (nt06276)
  JAK-STAT signaling (cancer) (nt06219)

[Pathways]
  Chronic myeloid leukemia (hsa05220)

[Diseases]
  Chronic myeloid leukemia (H00004)

[References]
  Faderl S et al. The biology of chronic myeloid leukemia. N Engl J Med 341:164-72 (1999) doi:10.1056/NEJM199907153410306
  Deininger MW et al. The molecular biology of chronic myeloid leukemia. Blood 96:3343-56 (2000)
  Calabretta B and Perrotti D. The biology of CML blast crisis. Blood 103:4010-22 (2004) doi:10.1182/blood-2003-12-4111
